Evodin (cpd02214) in ModelSEED biochemistry

formula C26H30O8, charge 0, mass 470.0; SMILES CC1(C)O[C@H]2CC(=O)OC[C@]23[C@H]2CC[C@@]4(C)[C@H](c5ccoc5)OC(=O)[C@H]5O[C@]54[C@]2(C)C(=O)C[C@@H]13; InChIKey KBDSLGBFQAGHBE-MSGMIQHVSA-N

Synonyms: (4aS,6aR,8aR,8bR,9aS,12R,12aS,14aR,14bR)-12-(3-furyl)-6,6,8a,12a-tetramethyldecahydro-3H-oxireno[d]pyrano[4',3':3,3a][2]benzofuro[5,4-f]isochromene-3,8,10(6H,9aH)-trione; 7,16-Dioxo-7,16-dideoxylimondiol; Citrolimonin; Dictamnolactone; Evodia fruit; Limonin; Limonoic acid, di-delta-lactone; Obaculactone

KEGG C03514; MetaCyc LIMONIN; ChEBI 16226

Formed in:
- UDP + H+ => H2O + UDP-glucose + Evodin (rxn47909, EC 2.4.1.210)
Consumed in:
- 2 H2O + Evodin => 2 H+ + Limonoate (rxn02588, EC 3.1.1.36)
- H2O + UDP-glucose + Evodin => UDP + 2 H+ + Glucosyl-limonin (rxn06898, EC 2.4.1.210)
- H2O + Evodin => H+ + Limonoate (rxn11989, EC 3.1.1.36)
- H2O + Evodin <=> H+ + Limonoate A-ring-lactone (rxn13948, EC 3.1.1.36)
- H2O + Evodin + UDP-GLUCOSE => UDP + 2 H+ + Glucosyl-limonin (rxn17563, EC 2.4.1.210)
- UDP-glucose + Evodin => UDP + Glucosyl-limonin (rxn39496)